bone morphogenetic protein 7
KEGG ortholog K16621
Symbol: BMP7

Pathways
* Cytokine-cytokine receptor interaction (map04060)
* TGF-beta signaling pathway (map04350)
* Axon guidance (map04360)
* Hippo signaling pathway (map04390)

Functional classification
* KEGG Orthology (KO) > Brite Hierarchies > Protein families: signaling and cellular processes > Cytokines and neuropeptides
* KEGG Orthology (KO) > Brite Hierarchies > Protein families: signaling and cellular processes > Glycosaminoglycan binding proteins
* Cytokines and neuropeptides > Cytokines > Transforming growth factors (RSTK binding)
* Glycosaminoglycan binding proteins > Heparan sulfate / Heparin > Morphogens

Genes in model organisms
* Homo sapiens (human): BMP7
* Mus musculus (house mouse): Bmp7
* Drosophila melanogaster (fruit fly): gbb
* Rattus norvegicus (rat): Bmp7
* Danio rerio (zebrafish): bmp7a, bmp7b

Cross-references
* GO: 0070700

References
* Ozkaynak E et al. OP-1 cDNA encodes an osteogenic protein in the TGF-beta family. EMBO J 9:2085-93 (1990) PMID:2357959
